Pathway: heme O biosynthesis
Organism: Staphylococcus aureus (strain Newman)

Class: Porphyrin-containing compound metabolism

Sub-pathway: heme O from protoheme
Step 1 of 1: Protoheme IX farnesyltransferase, gene ctaB (NWMN_0981), UniProt A6QFX1, EC 2.5.1.141
  heme b + (2E,6E)-farnesyl diphosphate + H2O = Fe(II)-heme o + diphosphate [RHEA:28070]
  Location: Cell membrane; Multi-pass membrane protein
  Function: Converts heme B (protoheme IX) to heme O by substitution of the vinyl group on carbon 2 of heme B porphyrin ring with a hydroxyethyl farnesyl side group.
  Evidence for the pathway: by sequence model
